Organism: Mus musculus
Source: PhosphoSitePlus regulatory sites

Modified sites with a known effect (1):
- T473 phosphorylation: QHRARQKtLESLKLS | domain Hexokinase_1 | function: intracellular localization; enzymatic activity, induced | process: carcinogenesis, induced; cell motility, induced; chromatin organization, altered; apoptosis, inhibited | note: mitochondria-associated ER membrane integrity;  increase lactic acid production; regulate NF-kB/HIF1a/MMP2/MMP9 expressions; protects against oxidative stress increasing cell viability | PMID 23836898; 23852728; 30877036

Protein: Hk2 (hexokinase 2)
Protein type: Carbohydrate Metabolism - amino sugar and nucleotide sugar; Carbohydrate Metabolism - fructose and mannose; Carbohydrate Metabolism - galactose; Carbohydrate Metabolism - glycolysis and gluconeogenesis; Carbohydrate Metabolism - starch and sucrose; EC 2.7.1.1; Kinase, other; Mitochondrial
UniProt: O08528
